Reaction: H2O + 2-Aminobenzoyl-KHRSSKQ-N-(2,4-dinitrophenyl)ethylenediamine <-> SSKQ-N-(2,4-dinitrophenyl)ethylenediamine + 2-Aminobenzoyl-KHR (SABIO-RK)

Homo sapiens: Serine endopeptidases (EC 3.4.21), KLK6 (Q92876). Source: Substrate specificity of human kallikrein 6: salt and glycosaminoglycan activation effects (PMID 16321973).
  H2O + 2-Aminobenzoyl-KHRSSKQ-N-(2,4-dinitrophenyl)ethylenediamine => SSKQ-N-(2,4-dinitrophenyl)ethylenediamine + 2-Aminobenzoyl-KHR; recombinant; pH 7.5, 37 °C; concentration(unknown compound) 7.5e-09 to 1.5e-08 M, kcat 3 s^-1, concentration(2-Aminobenzoyl-KHRSSKQ-N-(2,4-dinitrophenyl)ethylenediamine) 1e-07 to 1e-05 M, Km(2-Aminobenzoyl-KHRSSKQ-N-(2,4-dinitrophenyl)ethylenediamine) 8e-06 M, kcat/Km(2-Aminobenzoyl-KHRSSKQ-N-(2,4-dinitrophenyl)ethylenediamine) 3.75e+05 M^-1 s^-1
  H2O + 2-Aminobenzoyl-KHRSSKQ-N-(2,4-dinitrophenyl)ethylenediamine => SSKQ-N-(2,4-dinitrophenyl)ethylenediamine + 2-Aminobenzoyl-KHR; recombinant; pH 9, 37 °C; Km(2-Aminobenzoyl-KHRSSKQ-N-(2,4-dinitrophenyl)ethylenediamine) 1.5e-06 M, concentration(unknown compound) 7.5e-09 to 1.5e-08 M, kcat/Km(2-Aminobenzoyl-KHRSSKQ-N-(2,4-dinitrophenyl)ethylenediamine) 2.67e+05 M^-1 s^-1, concentration(2-Aminobenzoyl-KHRSSKQ-N-(2,4-dinitrophenyl)ethylenediamine) 1e-07 to 1e-05 M, kcat 0.4 s^-1